MNXR133251: reaction in the MetaNetX namespace

Reaction: S-ethyl-L-cysteine (MNXM11532) + H2O (WATER) = pyruvate (MNXM23) + ethanethiol (MNXM52686) + NH4(+) (MNXM729302)
Mass and charge balanced.
Compounds:
- S-ethyl-L-cysteine (MNXM11532; chebi:156145), C5H11NO2S, charge 0, SMILES CCSC[C@H]([NH3+])C(=O)[O-]
- H2O (WATER; mnx:WATER), H2O, charge 0, SMILES [H]O[H]
- pyruvate (MNXM23; chebi:15361), C3H3O3, charge -1, SMILES CC(=O)C(=O)[O-]
- ethanethiol (MNXM52686; chebi:46511), C2H6S, charge 0, SMILES CCS
- NH4(+) (MNXM729302; chebi:28938), H4N, charge 1, SMILES [H][N+]([H])([H])[H]
EC numbers: 4.1.99.1 (tryptophanase); 4.4.1.13 (cysteine-S-conjugate beta-lyase); 4.4.1.3 (dimethylpropiothetin dethiomethylase)

The same reaction in each source database:
- MetaCyc RXN-19562: S-ethyl-L-cysteine + H2O => ethanethiol + pyruvate + ammonium
- Rhea 64760: S-ethyl-L-cysteine + H2O = ethanethiol + pyruvate + NH4(+)
- SABIO-RK 7176: H2O + S-Ethyl-L-cysteine = Pyruvate + NH3 + Ethanethiol
- ModelSEED rxn40895: H2O + 3-(Ethylthio)alanine = NH3 + Pyruvate + ethanethiol
